Pathway figure: Viral RNA sensing proteins and their downstream signaling
Paper: Defects in interferon pathways as potential biomarkers of sensitivity to oncolytic viruses. Olga V. Matveeva, et al. Rev Med Virol. 2018 Nov;28(6):e2008. PMC6906582, Figure 4
Possible Homo sapiens genes, matched automatically to the figure's text: OAS3, RNASEL, IRF7, IRF3, ELF2

Caption: Viral RNA sensing proteins and their downstream signaling. Viral RNA activates the protein product of the OAS3 gene, which in turn activates RNase L that cleaves cytosolic viral RNA. RNA digestion products activate protein kinase PKR and the 2 helicases RIG1 and MDA5. After activation, PKR undergoes autophosphorylation and phosphorylates the translation initiation factor eIF2α. The phosphorylation of the initiation factor leads to translational arrests of both cellular and viral mRNAs, and these arrests promote apoptosis. Protein kinase R, RIG1, and MDA5 also participate in a signal transduction pathway that triggers IFN‐beta transcription and limits viral spread. Protein kinase R, RIG1, and MDA5 form complexes with adaptor proteins that trigger phosphorylation of interferon regulatory factors 3 and/or 7 (IRF3 and/or IRF7). After phosphorylation, IRF3 and IRF7 relocate from the cytoplasm to the nucleus, where they trigger type 1 IFN transcription. Malfunction of OAS3, RNase L, PKR, RIG‐I, MDA5, IRF3, or IRF7 disrupts downstream IFN induction pathways, making cancer cells vulnerable to oncolytic virus infection
